dodecanoyl-[acp]:NADP+ trans-2-oxidoreductase
KEGG reaction R04725

Equation:
Dodecanoyl-[acyl-carrier protein] + NADP+ <=> trans-Dodec-2-enoyl-[acp] + NADPH + H+

Compounds:
- NADPH (C00005, C21H30N7O17P3)
- NADP+ (C00006, C21H29N7O17P3)
- H+ (C00080, H)
- Dodecanoyl-[acyl-carrier protein] (C05223, C12H23OSR)
- trans-Dodec-2-enoyl-[acp] (C05758, C12H21OSR)

Substrate-product pairs:
- NADPH / NADP+ (RC00001)
- Dodecanoyl-[acyl-carrier protein] / trans-Dodec-2-enoyl-[acp] (RC00052)

Pathways:
- Fatty acid biosynthesis (map00061)
- Metabolic pathways (map01100)
- Fatty acid metabolism (map01212)

Modules:
- Fatty acid biosynthesis, elongation (M00083)

Enzymes:
- enoyl-[acyl-carrier-protein] reductase (NADPH, Si-specific) (EC 1.3.1.10)
- enoyl-[acyl-carrier-protein] reductase (NADPH) (EC 1.3.1.104)
- enoyl-[acyl-carrier-protein] reductase (NADPH, Re-specific) (EC 1.3.1.39)
- fatty-acid synthase system (EC 2.3.1.85)
- fatty-acyl-CoA synthase system (EC 2.3.1.86)
- (EC 1.3.1.-)

Orthologs:
- enoyl-[acyl-carrier protein] reductase I (fabI, K00208): Arabidopsis MOD1; E. coli fabI
- fatty acid synthase, animal type (FASN, K00665): human FASN
- fatty acid synthase subunit beta, fungi type (FAS1, K00668): budding yeast FAS1
- mitochondrial enoyl-[acyl-carrier protein] reductase / trans-2-enoyl-CoA reductase (MECR, NRBF1, K07512): human MECR; budding yeast ETR1; Arabidopsis AT3G45770
- enoyl-[acyl-carrier protein] reductase III (fabL, K10780)
